Organism: Theileria annulata Ankara
Source: Library of Apicomplexan Metabolic Pathways (LAMP)

Enzymes:
- Dolichyl-phosphate beta-D-mannosyltransferase (DPM1); EC Number: 2.4.1.83; Gene id: TA14850
- Dolichol kinase; EC Number: 2.7.1.108; Gene id: TA14655
- Nucleoside diphosphate kinase; EC Number: 2.7.4.6; Gene id: TA13095

This is the pathway Dolichol metabolism

Dolichol metabolism pathway shows the synthesis of dolichyl D-mannosyl phosphate, a substrate of GPI anchor biosynthesis pathway from dolichol acquired from host. The dolichol metabolism pathway is also present in Plasmodium falciparum. Plasmodium can synthesise dolichyl phosphate from both dolichol and dolichyl diphosphate, whereas Piroplasma can only phosphorylate dolichol to dolichyl phosphate. Dolichyl D-mannosyl phosphate is also a substrate for N-glycans. The enzymes for N-glycan synthesis is absent in both Plasmodium and Piroplasma species. The N-glycan biosynthesis is present in the Coccidia branch of Apicomplexa.

Sources and fates of metabolites:
- substrate Dolichol, from Host
- product Dolichylphosphate D-mannose, used in GPI anchor biosynthesis
- substrate GDP-mannose, from Mannose and fructose metabolism
